MNXR173947: rubredoxin:superoxide oxidoreductase

Reaction: superoxide (MNXM1107906) + 2 H(+) (MNXM1) + Reduced-Rubredoxins (MNXM739107) = H2O2 (MNXM732620) + Oxidized-Rubredoxins (MNXM739055)
Mass and charge balanced.
Compounds:
- superoxide (MNXM1107906; chebi:18421), O2, charge -1, SMILES [O][O-]
- H(+) (MNXM1; mnx:PROTON), H, charge 1, SMILES [H+]
- Reduced-Rubredoxins (MNXM739107; seedM:cpd28075), Fe*8, charge 2, SMILES [*][*][Fe+2]([*][*])([*][*])[*][*]
- H2O2 (MNXM732620; chebi:16240), H2O2, charge 0, SMILES [H]OO[H]
- Oxidized-Rubredoxins (MNXM739055; seedM:cpd27750), Fe*8, charge 3, SMILES [*][*][Fe+3]([*][*])([*][*])[*][*]
EC numbers: 1.15.1.2 (superoxide reductase)

The same reaction in each source database:
- ModelSEED rxn17145 (rubredoxin:superoxide oxidoreductase; 1.15.1.2-RXN.c; desulfoferrodoxin; neelaredoxin; superoxide reductase): 2 H+ + O2- + Reduced-Rubredoxins = H2O2 + Oxidized-Rubredoxins
